Zhang2000_Peripheral_Sinoatrial_Node (BioModels MODEL6962035527)

Publication: PMID 10899081

This the model describing the action potentials of the peripheral rabbit sinoatrial node from the article:
Mathematical models of action potentials in the periphery and center of the rabbit sinoatrial node.
Mathematical models of action potentials in the periphery and center of the rabbit sinoatrial node. Am J Physiol Heart Circ Physiol. 2000 Jul;279(1):H397-421. Pubmed ID: 10899081 , full text at AJP - Heart and Circulatory Physiology.
Abstract:
Mathematical models of the action potential in the periphery and center of the rabbit sinoatrial (SA) node have been developed on the basis of published experimental data. Simulated action potentials are consistent with those recorded experimentally: the model-generated peripheral action potential has a more negative takeoff potential, faster upstroke, more positive peak value, prominent phase 1 repolarization, greater amplitude, shorter duration, and more negative maximum diastolic potential than the model-generated central action potential. In addition, the model peripheral cell shows faster pacemaking. The models behave qualitatively the same as tissue from the periphery and center of the SA node in response to block of tetrodotoxin-sensitive Na(+) current, L- and T-type Ca(2+) currents, 4-aminopyridine-sensitive transient outward current, rapid and slow delayed rectifying K(+) currents, and hyperpolarization-activated current. A one-dimensional model of a string of SA node tissue, incorporating regional heterogeneity, coupled to a string of atrial tissue has been constructed to simulate the behavior of the intact SA node. In the one-dimensional model, the spontaneous action potential initiated in the center propagates to the periphery at approximately 0.06 m/s and then into the atrial muscle at 0.62 m/s.
This model was taken from the CellML repository and automatically converted to SBML.
The original model was: Zhang, Holden, Kodama, Honjo, Lei, Varghese, Boyett, 2000, version03
The original CellML model was created and curated by:
Garny, Alan
alan.garny(at)dpag.ox.ac.uk
University of Oxford


Rules and equations
- d(V_membrane)/dt = (-1) / Cm * (i_Na + i_Ca_L + i_Ca_T + i_to + i_sus + i_K_r + i_K_s + i_f_Na + i_f_K + i_b_Na + i_b_Ca + i_b_K + i_NaCa + i_p + i_Ca_p)
- d(m)/dt = (m_infinity - m) / tau_m
- d(h1)/dt = (h1_infinity - h1) / tau_h1
- d(h2)/dt = (h2_infinity - h2) / tau_h2
- d(d_L)/dt = (d_L_infinity - d_L) / tau_d_L
- d(f_L)/dt = (f_L_infinity - f_L) / tau_f_L
- d(d_T)/dt = (d_T_infinity - d_T) / tau_d_T
- d(f_T)/dt = (f_T_infinity - f_T) / tau_f_T
- d(q)/dt = (q_infinity - q) / tau_q
- d(r)/dt = (r_infinity - r) / tau_r
- d(P_af)/dt = (P_af_infinity - P_af) / tau_P_af
- d(P_as)/dt = (P_as_infinity - P_as) / tau_P_as
- d(P_i)/dt = (P_i_infinity - P_i) / tau_P_i
- d(xs)/dt = alpha_xs * (1 - xs) - beta_xs * xs
- d(y)/dt = alpha_y * (1 - y) - beta_y * y
- FCell_membrane = 1.07 * (3 * dCell - 0.1) / (3 * (1 + 0.7745 * exp((-(3 * dCell - 2.05)) / 0.295)))
- Cm = CmCentre + FCell_membrane * (CmPeriphery - CmCentre)
- g_Na = g_Na_Centre + FCell_membrane * (g_Na_Periphery - g_Na_Centre)
- i_Na = g_Na * m^3 * h * Na_o * F^2 / (R * T) * (exp((V_membrane - E_Na) * F / (R * T)) - 1) / (exp(V_membrane * F / (R * T)) - 1) * V_membrane
- m_infinity = (1 / (1 + exp((-V_sodium_current_m_gate) / 5.46)))^(1 / 3)
- tau_m = 0.0006247 / (0.832 * exp((-0.335) * (V_sodium_current_m_gate + 56.7)) + 0.627 * exp(0.082 * (V_sodium_current_m_gate + 65.01))) + 4e-05
- F_Na = 0.0952 * exp((-0.063) * (V_sodium_current_h_gate + 34.4)) / (1 + 1.66 * exp((-0.225) * (V_sodium_current_h_gate + 63.7))) + 0.0869
- h = (1 - F_Na) * h1 + F_Na * h2
- h1_infinity = 1 / (1 + exp((V_sodium_current_h_gate + 66.1) / 6.4))
- h2_infinity = h1_infinity
- tau_h1 = 3.717e-06 * exp((-0.2815) * (V_sodium_current_h_gate + 17.11)) / (1 + 0.003732 * exp((-0.3426) * (V_sodium_current_h_gate + 37.76))) + 0.0005977
- tau_h2 = 3.186e-08 * exp((-0.6219) * (V_sodium_current_h_gate + 18.8)) / (1 + 7.189e-05 * exp((-0.6683) * (V_sodium_current_h_gate + 34.07))) + 0.003556
- g_Ca_L = g_Ca_L_Centre + FCell_membrane * (g_Ca_L_Periphery - g_Ca_L_Centre)
- i_Ca_L = g_Ca_L * (f_L * d_L + 0.006 / (1 + exp((-(V_membrane + 14.1)) / 6))) * (V_membrane - E_Ca_L)
- alpha_d_L = (-28.38) * (V_L_type_Ca_channel_d_gate + 35) / (exp((-(V_L_type_Ca_channel_d_gate + 35)) / 2.5) - 1) - 84.9 * V_L_type_Ca_channel_d_gate / (exp((-0.208) * V_L_type_Ca_channel_d_gate) - 1)
- beta_d_L = 11.42 * (V_L_type_Ca_channel_d_gate - 5) / (exp(0.4 * (V_L_type_Ca_channel_d_gate - 5)) - 1)
- tau_d_L = 2 / (alpha_d_L + beta_d_L)
- d_L_infinity = 1 / (1 + exp((-(V_L_type_Ca_channel_d_gate + 23.1)) / 6))
- alpha_f_L = 3.12 * (V_L_type_Ca_channel_f_gate + 28) / (exp((V_L_type_Ca_channel_f_gate + 28) / 4) - 1)
- beta_f_L = 25 / (1 + exp((-(V_L_type_Ca_channel_f_gate + 28)) / 4))
- tau_f_L = 1 / (alpha_f_L + beta_f_L)
- f_L_infinity = 1 / (1 + exp((V_L_type_Ca_channel_f_gate + 45) / 5))
- g_Ca_T = g_Ca_T_Centre + FCell_membrane * (g_Ca_T_Periphery - g_Ca_T_Centre)
- i_Ca_T = g_Ca_T * d_T * f_T * (V_membrane - E_Ca_T)
- alpha_d_T = 1068 * exp((V_T_type_Ca_channel_d_gate + 26.3) / 30)
- beta_d_T = 1068 * exp((-(V_T_type_Ca_channel_d_gate + 26.3)) / 30)
- tau_d_T = 1 / (alpha_d_T + beta_d_T)
- d_T_infinity = 1 / (1 + exp((-(V_T_type_Ca_channel_d_gate + 37)) / 6.8))
- alpha_f_T = 15.3 * exp((-(V_T_type_Ca_channel_f_gate + 71.7)) / 83.3)
- beta_f_T = 15 * exp((V_T_type_Ca_channel_f_gate + 71.7) / 15.38)
- tau_f_T = 1 / (alpha_f_T + beta_f_T)
- f_T_infinity = 1 / (1 + exp((V_T_type_Ca_channel_f_gate + 71) / 9))
- g_to = g_to_Centre + FCell_membrane * (g_to_Periphery - g_to_Centre)
- g_sus = g_sus_Centre + FCell_membrane * (g_sus_Periphery - g_sus_Centre)
- i_to = g_to * q * r * (V_membrane - E_K)
- i_sus = g_sus * r * (V_membrane - E_K)
- q_infinity = 1 / (1 + exp((V_four_AP_sensitive_currents_q_gate + 59.37) / 13.1))
- tau_q = 0.0101 + 0.06517 / (0.57 * exp((-0.08) * (V_four_AP_sensitive_currents_q_gate + 49))) + 2.4e-05 * exp(0.1 * (V_four_AP_sensitive_currents_q_gate + 50.93))
- r_infinity = 1 / (1 + exp((-(V_four_AP_sensitive_currents_r_gate - 10.93)) / 19.7))
- tau_r = 0.001 * (2.98 + 15.59 / (1.037 * exp(0.09 * (V_four_AP_sensitive_currents_r_gate + 30.61)) + 0.369 * exp((-0.12) * (V_four_AP_sensitive_currents_r_gate + 23.84))))
- g_K_r = g_K_r_Centre + FCell_membrane * (g_K_r_Periphery - g_K_r_Centre)
- i_K_r = g_K_r * P_a * P_i * (V_membrane - E_K)
- P_a = 0.6 * P_af + 0.4 * P_as
- P_af_infinity = 1 / (1 + exp((-(V_rapid_delayed_rectifying_potassium_current_P_af_gate + 14.2)) / 10.6))
- tau_P_af = 1 / (37.2 * exp((V_rapid_delayed_rectifying_potassium_current_P_af_gate - 9) / 15.9) + 0.96 * exp((-(V_rapid_delayed_rectifying_potassium_current_P_af_gate - 9)) / 22.5))
- P_as_infinity = P_af_infinity
- tau_P_as = 1 / (4.2 * exp((V_rapid_delayed_rectifying_potassium_current_P_as_gate - 9) / 17) + 0.15 * exp((-(V_rapid_delayed_rectifying_potassium_current_P_as_gate - 9)) / 21.6))
- P_i_infinity = 1 / (1 + exp((V_rapid_delayed_rectifying_potassium_current_P_i_gate + 18.6) / 10.1))
- g_K_s = g_K_s_Centre + FCell_membrane * (g_K_s_Periphery - g_K_s_Centre)
- i_K_s = g_K_s * xs^2 * (V_membrane - E_K_s)
- alpha_xs = 14 / (1 + exp((-(V_slow_delayed_rectifying_potassium_current_xs_gate - 40)) / 9))
- beta_xs = 1 * exp((-V_slow_delayed_rectifying_potassium_current_xs_gate) / 45)
- g_f_Na = g_f_Na_Centre + FCell_membrane * (g_f_Na_Periphery - g_f_Na_Centre)
- i_f_Na = g_f_Na * y * (V_membrane - E_Na)
- g_f_K = g_f_K_Centre + FCell_membrane * (g_f_K_Periphery - g_f_K_Centre)
- i_f_K = g_f_K * y * (V_membrane - E_K)
- alpha_y = 1 * exp((-(V_hyperpolarisation_activated_current_y_gate + 78.91)) / 26.62)
- beta_y = 1 * exp((V_hyperpolarisation_activated_current_y_gate + 75.13) / 21.25)
- g_b_Na = g_b_Na_Centre + FCell_membrane * (g_b_Na_Periphery - g_b_Na_Centre)
- i_b_Na = g_b_Na * (V_membrane - E_Na)
- g_b_K = g_b_K_Centre + FCell_membrane * (g_b_K_Periphery - g_b_K_Centre)
- i_b_K = g_b_K * (V_membrane - E_K)
- g_b_Ca = g_b_Ca_Centre + FCell_membrane * (g_b_Ca_Periphery - g_b_Ca_Centre)
- i_b_Ca = g_b_Ca * (V_membrane - E_Ca)
- k_NaCa = k_NaCa_Centre + FCell_membrane * (k_NaCa_Periphery - k_NaCa_Centre)
- i_NaCa = k_NaCa * (Na_i^3 * Ca_o * exp(0.03743 * V_membrane * gamma_NaCa) - Na_o^3 * Ca_i * exp(0.0374 * V_membrane * (gamma_NaCa - 1))) / (1 + d_NaCa * (Ca_i * Na_o^3 + Ca_o * Na_i^3))
- i_p_max = i_p_max_Centre + FCell_membrane * (i_p_max_Periphery - i_p_max_Centre)
- i_p = i_p_max * (Na_i / (K_m_Na + Na_i))^3 * (K_o / (K_m_K + K_o))^2 * 1.6 / (1.5 + exp((-(V_membrane + 60)) / 40))
- i_Ca_p_max = i_Ca_p_max_Centre + FCell_membrane * (i_Ca_p_max_Periphery - i_Ca_p_max_Centre)
- i_Ca_p = i_Ca_p_max * Ca_i / (Ca_i + 0.0004)
- E_Na = R * T / F * ln(Na_o / Na_i)
- E_K = R * T / F * ln(K_o / K_i)
- E_Ca = R * T / (2 * F) * ln(Ca_o / Ca_i)
- E_K_s = R * T / F * ln((K_o + 0.12 * Na_o) / (K_i + 0.12 * Na_i))

Parameters
dCell = 0; V_membrane (V) = -39.0136 millivolt; R = 8314 millijoule per mole kelvin; T = 310 kelvin; F = 96845 coulomb per mole; CmCentre = 2e-05 microF; CmPeriphery = 6.5e-05 microF; g_Na_Centre = 0 microlitre per second; g_Na_Periphery = 1.2e-06 microlitre per second; m = 0.0923617; V_sodium_current_m_gate (V) millivolt; time_sodium_current_m_gate (time) second
h1 = 0.0159054; h2 = 0.0144522; V_sodium_current_h_gate (V) millivolt; time_sodium_current_h_gate (time) second; g_Ca_L_Centre = 0.0058 microS; g_Ca_L_Periphery = 0.0659 microS; E_Ca_L = 46.4 millivolt; FCell_L_type_Ca_channel_d_gate (FCell); d_L = 0.048049; V_L_type_Ca_channel_d_gate (V) millivolt; time_L_type_Ca_channel_d_gate (time) second; FCell_L_type_Ca_channel_f_gate (FCell)
f_L = 0.487798; V_L_type_Ca_channel_f_gate (V) millivolt; time_L_type_Ca_channel_f_gate (time) second; g_Ca_T_Centre = 0.0043 microS; g_Ca_T_Periphery = 0.0139 microS; E_Ca_T = 45 millivolt; d_T = 0.42074; V_T_type_Ca_channel_d_gate (V) millivolt; time_T_type_Ca_channel_d_gate (time) second; FCell_T_type_Ca_channel_f_gate (FCell); f_T = 0.0389684; V_T_type_Ca_channel_f_gate (V) millivolt
time_T_type_Ca_channel_f_gate (time) second; g_to_Centre = 0.00491 microS; g_to_Periphery = 0.03649 microS; g_sus_Centre = 6.65e-05 microS; g_sus_Periphery = 0.0114 microS; FCell_four_AP_sensitive_currents_q_gate (FCell); q = 0.297605; V_four_AP_sensitive_currents_q_gate (V) millivolt; time_four_AP_sensitive_currents_q_gate (time) second; r = 0.064403; V_four_AP_sensitive_currents_r_gate (V) millivolt; time_four_AP_sensitive_currents_r_gate (time) second
g_K_r_Centre = 0.000797 microS; g_K_r_Periphery = 0.016 microS; P_af = 0.130342; V_rapid_delayed_rectifying_potassium_current_P_af_gate (V) millivolt; time_rapid_delayed_rectifying_potassium_current_P_af_gate (time) second; P_as = 0.46961; V_rapid_delayed_rectifying_potassium_current_P_as_gate (V) millivolt; time_rapid_delayed_rectifying_potassium_current_P_as_gate (time) second; P_i = 0.879934; tau_P_i = 0.002 second; V_rapid_delayed_rectifying_potassium_current_P_i_gate (V) millivolt; time_rapid_delayed_rectifying_potassium_current_P_i_gate (time) second
g_K_s_Centre = 0.000518 microS; g_K_s_Periphery = 0.0104 microS; xs = 0.0822938; V_slow_delayed_rectifying_potassium_current_xs_gate (V) millivolt; time_slow_delayed_rectifying_potassium_current_xs_gate (time) second; g_f_Na_Centre = 0.000548 microS; g_f_Na_Periphery = 0.0069 microS; g_f_K_Centre = 0.000548 microS; g_f_K_Periphery = 0.0069 microS; y = 0.0388929; V_hyperpolarisation_activated_current_y_gate (V) millivolt; time_hyperpolarisation_activated_current_y_gate (time) second
g_b_Na_Centre = 5.8e-05 microS; g_b_Na_Periphery = 0.000189 microS; g_b_K_Centre = 2.52e-05 microS; g_b_K_Periphery = 8.19e-05 microS; g_b_Ca_Centre = 1.32e-05 microS; g_b_Ca_Periphery = 4.3e-05 microS; k_NaCa_Centre = 2.7e-06 nanoA; k_NaCa_Periphery = 8.8e-06 nanoA; d_NaCa = 0.0001; gamma_NaCa = 0.5; K_m_Na = 5.64 millimolar; K_m_K = 0.621 millimolar
i_p_max_Centre = 0.0478 nanoA; i_p_max_Periphery = 0.16 nanoA; i_Ca_p_max_Centre = 0 nanoA; i_Ca_p_max_Periphery = 0 nanoA; Na_i = 8 millimolar; Na_o = 140 millimolar; Ca_i = 0.0001 millimolar; Ca_o = 2 millimolar; K_i = 140 millimolar; K_o = 5.4 millimolar